# Proto-oncogene serine/threonine-protein kinase pim-1 (gene PIM1, UniProt P11309, HMDBP01271, locus 6p21.2)

Organism: Homo sapiens
EC: 2.7.11.1
Location: Isoform 1:Cell membrane
General function: Involved in protein kinase activity
Specific function: May affect the structure or silencing of chromatin by phosphorylating HP1 gamma/CBX3. Isoform 2 promotes the G1/S transition of the cell cycle via up-regulation of CDK2 activity and phosphorylation of CDKN1B, resulting in enhanced nuclear export and proteasome-dependent degradation of CDKN1B. Isoform 2 also represses CDKN1B transcription by phosphorylating and inactivating the transcription factor FOXO3. Plays a role in signal transduction in blood cells. Contributes to both cell proliferation and survival and thus provides a selective advantage in tumorigenesis
Domains: Pkinase (PF00069)

## Associated metabolites
Manganese; Imidazole (PMID 17139284, 17016423); Adenosine triphosphate; ADP

## Gene Ontology
Function: protein serine/threonine kinase activity; purine nucleotide binding; binding; protein kinase activity; purine nucleoside binding; catalytic activity; nucleotide binding; nucleoside binding; adenyl nucleotide binding; adenyl ribonucleotide binding; atp binding; kinase activity; transferase activity; transferase activity, transferring phosphorus-containing groups
Process: protein amino acid phosphorylation; protein modification; biopolymer metabolism; cellular metabolic process; metabolic process; phosphate metabolic process; biopolymer modification; phosphorylation; phosphorus metabolic process; macromolecule metabolism; metabolism; physiological process

## References
PMID 14574404, PMID 15489334, PMID 17344846, PMID 18593906, PMID 2205533, PMID 3475233, PMID 3329709, PMID 3429489, PMID 16186805, PMID 11460166, PMID 2837645, PMID 1825810, PMID 10664448, PMID 12680209, PMID 15528381